Kcnk18 (MGI:MGI:2685627)
Organism: Mus musculus
Type: Gene Ontology causal activity model

Annotated activities:
- Kcnk18 has calcium-activated potassium channel activity [PMID 14981085]
- Kcnk18 acts causally upstream of or within potassium ion transport [PMID 14981085]
Other statements:
- Kcnk18 (located in plasma membrane) [PMID 14981085]